tRNA sulfurtransferase (thiI, b0423, UniProt P77718); also called Sulfur carrier protein ThiS sulfurtransferase, Thiamine biosynthesis protein thiI, tRNA 4-thiouridine synthase

Organism: Escherichia coli K-12 MG1655
EC: 2.8.1.4
Location: Cytoplasm
General function: Involved in RNA binding
Specific function: Catalyzes the ATP-dependent transfer of a sulfur to tRNA to produce 4-thiouridine in position 8 of tRNAs, which functions as a near-UV photosensor. Also catalyzes the transfer of sulfur to the sulfur carrier protein ThiS, forming ThiS-thiocarboxylate. This is a step in the synthesis of thiazole, in the thiamine biosynthesis pathway. The sulfur is donated as persulfide by iscS

Reactions:
[Enzyme]-S-sulfanylcysteine + C15813 <=> C15814
L-Cysteine + 'Activated' tRNA <=> L-Serine + tRNA containing a thionucleotide
Adenosine triphosphate + Dehydroglycine + 1-Deoxy-D-xylulose 5-phosphate + Hydrogen ion + IscS with bound sulfur + NADPH => 4-Methyl-5-(2-phosphoethyl)-thiazole + Adenosine monophosphate + Carbon dioxide + 2 Water + IscS sulfur acceptor protein + NADP + Pyrophosphate
L-Cysteine + 'activated' tRNA => L-Serine + tRNA containing a thionucleotide
[IscS]-SSH + [ThiS]-COAMP => [IscS]-SH + [ThiS]-COSH + Adenosine monophosphate

Metabolites:
1-Deoxy-D-xylulose 5-phosphate; 4-Methyl-5-(2-phosphoethyl)-thiazole; Adenosine monophosphate; Adenosine triphosphate; Carbon dioxide; Dehydroglycine; Hydrogen ion; L-Cysteine; L-Serine; NADP; NADPH; Pyrophosphate; Water

Gene Ontology:
Component: cell part; cytoplasm; intracellular part
Function: binding; nucleic acid binding; RNA binding
Process: cellular aromatic compound metabolic process; cellular metabolic process; metabolic process; thiamin and derivative metabolic process; thiamin biosynthetic process; thiamin metabolic process

References:
PMID 9278503, PMID 16738553, PMID 10753862, PMID 9592144, PMID 10595545, PMID 11443125, PMID 10722656, PMID 9632726, PMID 16855700, PMID 12510310, PMID 18604845